nobotanin B
Mus musculus, Comparative Toxicogenomics Database, MeSH C075603

Nobotanin B results in decreased activity of protein:
- Parg (PMID 11593040)

Interactions in context:
- [nobotanin B results in decreased activity of PARG protein] which results in decreased susceptibility to Hydrogen Peroxide (PMID 11593040)
- [nobotanin B results in decreased activity of PARG protein] which results in decreased susceptibility to Methylnitronitrosoguanidine (PMID 11593040)
